Possible Homo sapiens genes, matched automatically to the figure's text: TLR4, TBK1, IRF3

Caption: MyD88-independent TLR signaling. Particular TLRs, like TLR3 and TLR4, can initiate MyD88-independent signaling. Receptor activation leads to the association of TRIF (TIR-domain-containing adaptor protein inducing IFN-β) protein. Specific to TLR4 signaling, the adaptor protein TRAM (TRIF-related adaptor molecule) also associates with the receptor to facilitate TRIF binding. As a result of TRIF binding, downstream NF-κB-directed transcription occurs along with IFN-α/β production. Although the exact signaling chronology is undetermined, it is known that two non-canonical IKKs (inhibitor of NF-κB kinase complex), IKKε and TBK1 (TANK-binding kinase 1) are activated. As a result, theses IKKs can initiate both NF-κB and IRF-3 (interferon-3) activity. In addition to IRF-3, IRF-7 is also known to be activated in the independent pathway leading to IFN-α/β production.
Paper: MicroRNAs and Toll-like Receptor/Interleukin-1 Receptor Signaling. Anthony Virtue, et al. J Hematol Oncol. 2012;5:66-66. PMC3529674, Figure 5
Pathway figure: MyD88-independent TLR signaling
